# Human Diseases in ICD-11 Classification (part 6 of 7)
KEGG BRITE hierarchy br08403

[20 Developmental anomalies]
        H00546 Atrial septal defect
      LA8F Congenital anomaly of right atrium
      LA8G Congenital anomaly of left atrium
      LA8Y Other specified structural developmental anomaly of heart or great vessels
        H00632 Heterotaxy
        H02199 Congenital heart defects, multiple type
      LA8Z Structural developmental anomaly of heart or great vessels, unspecified
    LA90 Structural developmental anomalies of the peripheral vascular system
      H00533 Hereditary hemorrhagic telangiectasia
      H00531 Venous malformations
      H01849 Peripheral arteriovenous malformation
      H02043 Capillary malformation-arteriovenous malformation
    LA9Y Other specified structural developmental anomalies of the circulatory system
    LA9Z Structural developmental anomalies of the circulatory system, unspecified
  Structural developmental anomalies of the diaphragm, abdominal wall or umbilical cord
    LB00 Structural developmental anomalies of diaphragm
      H01241 Congenital diaphragmatic hernia
    LB01 Omphalocele
    LB02 Gastroschisis
    LB03 Structural developmental anomalies of umbilical cord
    LB0Y Other specified structural developmental anomalies of the diaphragm, abdominal wall or umbilical cord
    LB0Z Structural developmental anomalies of the diaphragm, abdominal wall or umbilical cord, unspecified
  Structural developmental anomalies of the digestive tract
    LB10 Structural developmental anomalies of salivary glands or ducts
    LB11 Congenital diverticulum of pharynx
    LB12 Structural developmental anomalies of oesophagus
    LB13 Structural developmental anomalies of stomach
    LB14 Structural developmental anomalies of duodenum
    LB15 Structural developmental anomalies of small intestine
    LB16 Structural developmental anomalies of large intestine
      H00910 Hirschsprung disease
      H01871 Isolated hypoganglionosis
    LB17 Structural developmental anomalies of anal canal
      H01858 Persistent cloaca
      H01856 Cloacal exstrophy
    LB18 Congenital anomalies of intestinal fixation
    LB1Y Other specified structural developmental anomalies of the digestive tract
      H02331 Gastrointestinal defects and immunodeficiency syndrome
    LB1Z Structural developmental anomalies of the digestive tract, unspecified
  Structural developmental anomalies of the liver, biliary tract, pancreas or spleen
    LB20 Structural developmental anomalies of gallbladder, bile ducts or liver
      H01855 Biliary atresia
      H00551 Alagille syndrome
    LB21 Structural developmental anomalies of pancreas
      H00861 Pancreatic agenesis
    LB22 Structural developmental anomalies of spleen
      H01435 Congenital asplenia
    LB2Y Other specified structural developmental anomalies of the liver, biliary tract, pancreas or spleen
    LB2Z Structural developmental anomalies of the liver, biliary tract, pancreas or spleen, unspecified
  Structural developmental anomalies of the urinary system
    LB30 Structural developmental anomalies of kidneys
      H01867 Congenital anomalies of kidney and urinary tract
      H00822 Renal hypodysplasia and aplasia
      H00575 Renal tubular dysgenesis
    LB31 Structural developmental anomalies of urinary tract
      H01867 Congenital anomalies of kidney and urinary tract
      H03089 Congenital lower urinary tract obstruction
      H02495 Congenital megabladder
    LB3Y Other specified structural developmental anomalies of the urinary system
      H02796 Autonomic bladder dysfunction with impaired pupillary reflex and secondary CAKUT
    LB3Z Structural developmental anomalies of the urinary system, unspecified
  Structural developmental anomalies of the female genital system
    LB40 Structural developmental anomalies of vulva
    LB41 Structural developmental anomalies of clitoris
    LB42 Structural developmental anomalies of vagina
    LB43 Structural developmental anomalies of cervix uteri
    LB44 Structural developmental anomalies of uterus, except cervix
      H00600 Mullerian agenesis
    LB45 Structural developmental anomalies of ovaries, fallopian tubes or broad ligaments
      H00599 Ovarian dysgenesis
    LB4Y Other specified structural developmental anomalies of the female genital system
    LB4Z Structural developmental anomalies of the female genital system, unspecified
  Structural developmental anomalies of the male genital system
    LB50 Micropenis or penis agenesis
    LB51 Anorchia or microorchidia
    LB52 Cryptorchidism
      H02176 Cryptorchidism
    LB53 Hypospadias
      H02175 Hypospadias
    LB54 Congenital chordee
    LB55 Epispadias
    LB56 Bifid scrotum
    LB57 Agenesis of vas deferens
      H01033 Congenital bilateral absence of vas deferens
    LB58 Polyorchidism
    LB59 Hypoplasia of testis or scrotum
    LB5Y Other specified structural developmental anomalies of the male genital system
    LB5Z Structural developmental anomalies of the male genital system, unspecified
  Structural developmental anomalies of the breast
    LB60 Breast aplasia
    LB61 Absent nipple
    LB62 Supernumerary breasts
    LB63 Accessory nipple
    LB6Y Other specified structural developmental anomalies of the breast
      H02811 Aplasia or hypoplasia of the breasts and/or nipples
    LB6Z Structural developmental anomalies of the breast, unspecified
  Structural developmental anomalies of the skeleton
    LB70 Structural developmental anomalies of cranium
      H02160 Craniosynostoses
      H01207 Trigonocephaly
      H00475 Enlarged parietal foramina/cranium bifidum
      H01105 Cranio-lenticulo-sutural dysplasia
    LB71 Structural developmental anomalies of facial bones
    LB72 Structural developmental anomalies of shoulder girdle
    LB73 Structural developmental anomalies of spine or bony thorax
      H01851 Congenital scoliosis associated with rib anomalies
      H00852 Klippel-Feil syndrome
    LB74 Structural developmental anomalies of pelvic girdle
      H01817 Beukes hip dysplasia
      H02816 Developmental dysplasia of the hip
    LB75 Brachydactyly
      H00482 Brachydactyly
    LB76 Triphalangeal thumb
    LB77 Hyperphalangy
    LB78 Polydactyly
      H01226 Polysyndactyly
      H01852 Postaxial polydactyly
      H02332 Preaxial polydactyly
    LB79 Syndactyly
      H01095 Syndactyly
      H00459 Synpolydactyly
      H01854 Metacarpal 4-5 fusion
    Congenital deformities of fingers or toes
      LB80 Congenital deformities of fingers
        H01246 Isolated congenital nail clubbing
      LB81 Congenital deformities of toes
    LB90 Joint formation defects
      H00484 Multiple synostosis syndrome
      H00851 Proximal symphalangism
    LB91 Congenital shoulder dislocation
    LB92 Congenital elbow dislocation
    LB93 Congenital knee dislocation
    LB94 Congenital patella dislocation
    LB95 Patella aplasia or hypoplasia
    LB96 Congenital bowing of long bones
    LB97 Limb overgrowth
      H02647 Macrodactyly
    LB98 Congenital deformities of feet
      H00903 Congenital clubfoot
      H00929 Congenital vertical talus
    LB99 Reduction defects of upper limb
      H00471 Split-hand/foot malformation
    LB9A Reduction defects of lower limb
      H00471 Split-hand/foot malformation
    LB9B Reduction defects of upper and lower limbs
      H00629 Acheiropodia
      H00636 Tetra-amelia syndrome
    LB9Y Other specified structural developmental anomalies of the skeleton
      H00873 Cousin syndrome
    LB9Z Structural developmental anomalies of the skeleton, unspecified
      H00762 Spondyloepiphyseal dysplasia with congenital joint dislocations
  Structural developmental anomalies of the skin
    Developmental hamartomata of the epidermis and epidermal appendages
      LC00 Keratinocytic epidermal hamartoma
        H02627 Epidermal nevus
      LC01 Pilosebaceous hamartoma
      LC02 Complex epidermal hamartoma
        H02716 Becker nevus syndrome
      LC0Y Other specified developmental hamartomata of the epidermis and epidermal appendages
    Developmental anomalies of skin pigmentation
      LC10 Dermal melanocytosis
      LC1Y Other specified developmental anomalies of skin pigmentation
    Hamartomata derived from dermal connective tissue
      LC20 Connective tissue hamartoma
      LC2Y Other specified hamartomata derived from dermal connective tissue
    Developmental defects of hair or nails
      LC30 Developmental defects of hair or hair growth
      LC31 Developmental defects of the nail apparatus
    LC40 Dermoid cyst
    Developmental anomalies of cutaneous vasculature
      LC50 Developmental capillary vascular malformations of the skin
        H02946 Congenital capillary malformations
      LC51 Developmental venous malformations involving the skin
        H02044 Cutaneous and mucosal venous malformation
      LC52 Complex or combined developmental vascular malformations involving the skin
      LC5Y Other specified developmental anomalies of cutaneous vasculature
      LC5Z Developmental anomalies of cutaneous vasculature, unspecified
    Congenital anomalies of skin development
      LC60 Aplasia cutis congenita
        H01896 Aplasia cutis congenita
    LC7Y Other specified structural developmental anomalies of the skin
      H02295 Adermatoglyphia
    LC7Z Structural developmental anomalies of the skin, unspecified
  Structural developmental anomalies of the adrenal glands
    LC80 Congenital adrenal hypoplasia
      H01772 Adrenal hypoplasia, congenital
    LC8Y Other specified structural developmental anomalies of the adrenal glands
    LC8Z Structural developmental anomalies of the adrenal glands, unspecified
  LD0Y Other specified structural developmental anomalies primarily affecting one body system
  LD0Z Structural developmental anomalies primarily affecting one body system, unspecified
Multiple developmental anomalies or syndromes
  LD20 Syndromes with central nervous system anomalies as a major feature
    H00530 Joubert syndrome and related disorders
    H00897 Pontocerebellar hypoplasia
    H01001 COACH syndrome
    H01811 Arima syndrome
    H02272 CAPOS syndrome
    H02431 Cerebellar hypoplasia, epilepsy, and global developmental delay
    H02464 Poretti-Boltshauser syndrome
    H02833 Brain malformation renal syndrome
    H03016 Valence-Farazi cerebellar ataxia syndrome
    H00268 Lissencephaly
    H00792 Warburg micro syndrome
    H02117 Neu-Laxova syndrome
    H00616 Bowen-Conradi syndrome
    H00840 Pseudo-TORCH syndrome
    H00990 Microcephaly, Amish type
    H00991 Microcephalic osteodysplastic primordial dwarfism, type II (MOPD II)
    H00993 Microcephalic osteodysplastic primordial dwarfism, type I (MOPD I)
    H01872 Microcephaly-capillary malformation syndrome
    H01876 Microcephaly with or without chorioretinopathy, lymphedema, or mental retardation
    H01921 MICPCH syndrome
    H02132 Microcephaly syndrome
    H02282 Spastic tetraplegia, thin corpus callosum, and progressive microcephaly
    H02461 Neurodevelopmental disorder with microcephaly
    H02492 Microcephaly, growth restriction, and increased sister chromatid exchange
    H02668 Heyn-Sproul-Jackson syndrome
    H02707 Khan-Khan-Katsanis syndrome
    H02708 Baralle-Macken syndrome
    H02709 Neurodevelopmental disorder with aminoacyl-tRNA synthetase defect
    H02726 Kaya-Barakat-Masson syndrome
    H02808 Childhood-onset neurodegeneration with progressive microcephaly
    H02881 Jawad syndrome
    H03033 Progressive microcephaly with simplified gyral pattern and cerebellar hypoplasia
    H00544 Septo-optic dysplasia
    H00816 Agenesis of the corpus callosum with peripheral neuropathy
    H01034 L1 syndrome
    H01035 Corpus callosum, agenesis of, with mental retardation, ocular coloboma and micrognathia
    H01776 Aicardi syndrome
    H01789 You-Hoover-Fong syndrome
    H01919 Proud syndrome
    H01937 Multinucleated neurons, anhydramnios, renal dysplasia, cerebellar hypoplasia, and hydranencephaly
    H02366 Cerebellar ataxia, neuropathy, and vestibular areflexia syndrome
    H02396 Corpus callosum agenesis with facial anomalies and cerebellar ataxia
    H02487 Diencephalic-mesencephalic junction dysplasia syndrome
    H02519 Mega-corpus-callosum syndrome with cerebellar hypoplasia and cortical malformations
    H02606 Pachygyria, microcephaly, developmental delay, and dysmorphic facies, with or without seizures
    H02645 Cerebellar atrophy with seizures and variable developmental delay
    H02652 Macrocephaly, acquired, with impaired intellectual development
    H02653 Faundes-Banka syndrome
    H02680 Neurodegeneration with developmental delay, early respiratory failure, myoclonic seizures, and brain abnormalities
    H02695 Fibrosis, neurodegeneration, and cerebral angiomatosis
    H02723 Macrocephaly/autism syndrome
    H02745 Neuromuscular oculoauditory syndrome
    H02776 Ventriculomegaly and arthrogryposis
    H02785 Band heterotopia
    H02825 Megalencephaly-polydactyly syndrome
    H02839 Infantile-onset neurodegeneration with optic atrophy and brain abnormalities
    H02840 Morimoto-Ryu-Malicdan neuromuscular syndrome
    H02925 Early-childhood-onset neurodegeneration with retinitis pigmentosa, sensorineural hearing loss, and demyelinating peripheral neuropathy
    H02951 Ventriculomegaly with cystic kidney disease
    H02966 Cerebellar dysfunction, impaired intellectual development, and hypogonadotropic hypogonadism
    H03007 Nonprogressive neurodevelopmental disorder with spasticity and transient opisthotonus
    H03057 CEBALID syndrome
  LD21 Syndromes with eye anomalies as a major feature
    H01904 Microphthalmia with linear skin defects syndrome
    H02134 Microphthalmia with limb anomalies
    H02170 Microphthalmia, syndromic
    H00673 Weill-Marchesani syndrome
    H00826 Blepharophimosis-ptosis-epicanthus inversus syndrome
    H01012 Oculo-auricular syndrome
    H02045 Norrie disease
    H02292 Retinal dystrophy, juvenile cataracts, and short stature syndrome
    H02422 Retinitis pigmentosa with skeletal anomalies
    H02445 Microcornea, myopic chorioretinal atrophy, and telecanthus
    H02655 Retinal dystrophy and microvillus inclusion disease
    H02794 Microcornea, rod-cone dystrophy, cataract, and posterior staphyloma
    H02947 Neuroocular syndrome
    H02985 Oculovertebral syndrome
  LD22 Syndromes with dental anomalies as a major feature
  LD23 Syndromes with vascular anomalies as a major feature
    H00579 Hereditary angiopathy with nephropathy, aneurysms, and muscle cramps (HANAC)
    H01809 Sturge-Weber syndrome
    H02088 Primary intraosseous vascular malformation
  LD24 Syndromes with skeletal anomalies as a major feature
    H00520 Type II collagenopathies
    H00505 FGFR3-related short limb skeletal dysplasia
    H01749 Achondroplasia
    H02069 SADDAN
    H02068 Hypochondroplasia
    H01750 Thanatophoric dysplasia
    H00515 Atelosteogenesis type II
    H02063 Diastrophic dysplasia
    H00207 Rhizomelic chondrodysplasia punctata
    H00447 HEM skeletal dysplasia
    H00496 Congenital hemidysplasia with ichthyosiform nevus and limb defects (CHILD)
    H01194 X-linked chondrodysplasia punctata
    H00436 Osteopetrosis
    H00452 Buschke-Ollendorff syndrome
    H00434 Camurati-Engelmann disease
    H00444 Osteopathia striata with cranial sclerosis
    H00450 Worth type autosomal dominant osteosclerosis
    H00486 Sclerosteosis
    H00490 Diaphyseal dysplasia with anemia
    H00491 Craniometaphyseal dysplasia
    H00508 Blomstrand syndrome
    H00613 Infantile cortical hyperostosis
    H00968 Raine syndrome
    H01832 Lenz-Majewski syndrome
    H02631 Melorheostosis
    H02735 Diaphyseal medullary stenosis with malignant fibrous histiocytoma
    H03080 Craniometadiaphyseal osteosclerosis with hip dysplasia
    H00122 Multiple exostoses
    H00493 Heparan sulfate proteoglycan gene defects
    H00497 Cherubism
    H02127 Yunis-Varon syndrome
    H00443 Osteoglophonic dysplasia
    H00498 Gnathodiaphyseal dysplasia
    H00521 Cleidocranial dysplasia
    H01018 Metachondromatosis
    H02558 Craniotubular dysplasia, Ikegawa type
    H00445 Osteoarthritis with mild chondrodysplasia
    H00474 Schneckenbecken dysplasia
    H00483 Angel shaped phalangoepiphyseal dysplasia
    H00499 Spondylocarpotarsal synostosis syndrome
    H00519 Spondyloepiphyseal dysplasia congenita
    H00757 Dyggve-Melchior-Clausen disease
    H00758 Progressive pseudorheumatoid dysplasia
    H00760 Spondyloepiphyseal dysplasia tarda
    H00761 SEMD, Pakistani type
    H00765 Spondyloepiphyseal dysplasia, Kimberley type
    H00767 SEMD, Matrilin type
    H00777 SEMD, short limb-hand type
    H00863 Spondylo-megaepiphyseal-metaphyseal dysplasia
    H01494 SEMD with joint laxity type
    H01575 Roifman syndrome
    H01576 Spondyloenchondrodysplasia with immune dysregulation (SPENCDI)
    H01967 Anauxetic dysplasia
    H02070 Kniest dysplasia
    H02071 Czech dysplasia
    H02079 Oto-spondylo-megaepiphyseal dysplasia
    H02080 Fibrochondrogenesis
    H02155 Dyssegmental dysplasia
    H02183 Parastremmatic dwarfism
    H02184 Metatropic dysplasia
    H02186 Spondyloepiphyseal dysplasia, Maroteaux type
    H02187 Spondyloepimetaphyseal dysplasia
    H02462 Spondyloepiphyseal dysplasia
    H02497 Smith-McCort dysplasia
    H01821 Spondylometaphyseal dysplasia with cone-rod dystrophy
    H01825 Spondylometaphyseal dysplasia, Sedaghatian type
    H01830 Spondylometaphyseal dysplasia, Megarbane-Dagher-Melki type
    H02185 Spondylometaphyseal dysplasia
    H02732 Rhizomelic skeletal dysplasia with or without Pelger-Huet anomaly
    H00678 Achondrogenesis type IA
    H02065 Achondrogenesis type IB
    H02066 Achondrogenesis type II
    H00522 Brachyolmia
    H01828 Opsismodysplasia
    H01844 Diaphanospondylodysostosis
    H00495 Eiken dysplasia
    H00477 Pseudoachondroplasia
    H00476 Multiple epiphyseal dysplasia
    H02436 Al-Gazali syndrome
    H03078 Al-Gazali-Bakalinova syndrome
    H02871 Lowry-Wood syndrome
    H00479 Metaphyseal dysplasias
    H00518 Metaphyseal dysplasia without hypotrichosis
    H02823 Osteosclerotic metaphyseal dysplasia
    H00675 Acrocapitofemoral dysplasia
    H00900 Geleophysic dysplasia
    H02062 Familial digital arthropathy-brachydactyly
    H02228 Acromicric dysplasia
    H02229 Terminal osseous dysplasia
    H00466 Grebe dysplasia
    H00468 Acromesomelic dysplasia, Demirhan type
    H00470 Acromesomelic dysplasia, Maroteaux type
    H02543 Acromesomelic dysplasia
    H02786 ENDOVE syndrome
    H00485 Robinow syndrome
    H00492 SHOX-related short stature
    H02154 Omodysplasia
    H02743 KINSSHIP syndrome
    H03082 Short stature, Dauber-Argente type
    H02157 Short-rib thoracic dysplasia
    H00511 Short rib-polydactyly syndrome
    H00751 Asphyxiating thoracic dystrophy
    H00462 Stuve-Wiedemann syndrome
    H02629 Bent bone dysplasia syndrome
    H02873 Kyphomelic dysplasia
    H00509 3M syndrome
    H00619 Kenny-Caffey syndrome
    H00622 Hypoparathyroidism-retardation-dysmorphism syndrome
    H00992 Seckel syndrome
    H02223 Osteocraniostenosis
    H03024 Saul-Wilson syndrome
    H00494 Desbuquois syndrome
    H01498 Multiple joint dislocations, short stature, craniofacial dysmorphism, and congenital heart defects
    H02048 Larsen syndrome
    H02064 Atelosteogenesis type I and III
    H02067 Boomerang dysplasia
    H00458 Syndromic craniosynostoses
    H01756 Pfeiffer syndrome
    H01754 Crouzon syndrome
    H01755 Apert syndrome
    H01008 C syndrome
    H01753 Antley-Bixler syndrome
    H01888 Carpenter syndrome
    H01988 Jackson-Weiss syndrome
    H01989 Beare-Stevenson syndrome
    H01990 Muenke syndrome
    H01991 Saethre-Chotzen syndrome
    H01992 Craniofrontonasal syndrome
    H01993 Baller-Gerold syndrome
    H02047 Bohring-Opitz syndrome
    H02254 Craniosynostosis and dental anomalies
    H02637 Brachycephaly, trichomegaly, and developmental delay
    H02766 Radiohumeral fusions with other skeletal and craniofacial anomalies
    H02853 Teebi hypertelorism syndrome
    H02932 Scaphocephaly, maxillary retrusion, and impaired intellectual development
    H02949 Robinow-Sorauf syndrome
    H03103 Craniosynostosis-scoliosis syndrome
    H00517 Spondylocostal dysostosis
    H01843 Cerebrocostomandibular syndrome
    H00464 Nail-patella syndrome
    H00461 Ischiocoxopodopatellar syndrome
    H01889 Meier-Gorlin syndrome
    H00506 Osteogenesis imperfecta
    H00451 Osteoporosis-pseudoglioma syndrome
    H00514 Bruck syndrome
    H01496 Spondyloocular syndrome
    H01571 Singleton-Merten syndrome
    H01572 Cole-Carpenter syndrome
    H02395 Calvarial doughnut lesions with bone fragility
    H00969 Skeletal defects, genital hypoplasia, and mental retardation
    H02233 Alazami syndrome
    H02280 Complex lethal osteochondrodysplasia
    H02300 Steel syndrome
    H02306 Chondrodysplasia with joint dislocations, GPAPP type
    H02349 Odontochondrodysplasia
    H02415 Craniofacial dysmorphism, skeletal anomalies, and mental retardation syndrome
    H02551 Skeletal dysplasia with joint laxity and advanced bone age
    H02742 Congenital neuromuscular disorder with dysmorphic facies
    H02801 Osteochondrodysplasia, brachydactyly, and overlapping malformed digits
  LD25 Syndromes with face or limb anomalies as a major feature
    H00454 Oral-facial-digital syndrome
    H00456 Fronto-otopalatodigital syndromes
    H01816 Frank-ter Haar syndrome
    H02227 Frontometaphyseal dysplasia
    H01376 Acrofacial dysostosis
    H02158 Weyers acrofacial dysostosis
    H00528 Frontonasal dysplasia
    H00850 Frontorhiny
    H01884 Auriculocondylar syndrome
    H02210 Acromelic frontonasal dysostosis
    H03099 Acrofrontofacionasal dysostosis
    H02234 Hamamy syndrome
    H02640 Vertebral hypersegmentation and orofacial anomalies
    H03058 Rhizomelic limb shortening with dysmorphic features
    H03091 Bosma arhinia microphthalmia syndrome
  LD26 Syndromes with limb anomalies as a major feature
    H00467 Fibular hypoplasia and complex brachydactyly
    H00853 Cenani-Lenz syndactyly syndrome
    H00855 Triphalangeal thumb-polysyndactyly syndrome
    H00859 Guttmacher syndrome
    H00870 Brachydactyly-syndactyly syndrome
    H02161 Greig cephalopolysyndactyly syndrome
    H02333 Laurin-Sandrow syndrome
    H00778 Tarsal-carpal coalition syndrome
    H00986 Multiple pterygium syndrome
    H00935 Cold-induced sweating syndrome
    H01392 Arthrogryposis, mental retardation, and seizures
    H01886 Van den Ende-Gupta syndrome
    H02299 Arthrogryposis multiplex congenita
    H02358 Arthrogryposis multiplex congenita, neurogenic, with myelin defect
    H03031 Marden-Walker syndrome
    H00811 Distal arthrogryposis
    H00865 Lethal congenital contractural syndrome
    H00872 Trismus-pseudocamptodactyly syndrome
    H01931 Lethal-type popliteal pterygium syndrome
    H02268 Wieacker-Wolff syndrome
    H03096 Arthrogryposis, Perthes disease, and upward gaze palsy
    H00532 Parkes Weber syndrome
    H01788 Klippel-Trenaunay-Weber syndrome
    H01497 Temtamy preaxial brachydactyly syndrome
    H00846 Fuhrmann syndrome
    H00847 Al-Awadi/Raas-Rothschild syndrome
    H02717 Contractures, pterygia, and spondylocarpotarsal fusion syndrome
  LD27 Syndromes with skin or mucosal anomalies as a major feature
    H00651 Hypohidrotic ectodermal dysplasia
    H00645 Incontinentia pigmenti
    H01874 Cronkhite-Canada syndrome
    H02456 Ectodermal dysplasia
    H00648 Ectodermal dysplasia, Clouston type
    H00095 Ectodermal dysplasia and immunodeficiency
    H00204 Heimler syndrome
    H00449 Oculodentodigital dysplasia
    H00487 Tricho-dento-osseous syndrome
    H00503 Ellis-van Creveld syndrome
    H00529 Cranioectodermal dysplasia
    H00540 Osteoporosis, lymphedema, anhydrotic ectodermal dysplasia with immunodeficiency (OLEDAID)
    H00571 Johanson-Blizzard syndrome
    H00638 Ectrodactyly-ectodermal dysplasia-cleft lip/palate syndrome
    H00639 Ectodermal dysplasia, ectrodactyly, and macular dystrophy
    H00640 Limb-mammary syndrome
    H00641 ADULT syndrome
    H00642 Lacrimo-auriculo-dento-digital syndrome
    H00643 Tooth and nail syndrome
    H00646 Odontoonychodermal dysplasia
    H00647 Ectodermal dysplasia-syndactyly syndrome
    H00649 Ectodermal dysplasia, hair-nail type
    H00708 Naegeli-Franceschetti-Jadassohn syndrome
    H00752 Ankyloblepharon-ectodermal defects-cleft lip/palate (AEC) syndrome and Rapp-Hodgkin syndrome
    H00781 Schopf-Schulz-Passarge syndrome
    H00796 Dermatopathia pigmentosa reticularis
    H00857 Oligodontia-colorectal cancer syndrome
    H00922 Schinzel-Giedion midface retraction syndrome
    H00949 Focal dermal hypoplasia
    H00977 Trichorhinophalangeal syndrome
    H01271 Hypoparathyroidism with sensorineural deafness and renal dysplasia
    H01403 Coffin-Siris syndrome
    H01905 Trichomegaly
    H01966 Cartilage-hair hypoplasia
    H02058 Kohlschutter-Tonz syndrome
    H02081 Marshall syndrome
    H02083 Focal facial dermal dysplasia
    H02218 DOORS syndrome
    H02219 DDOD syndrome
    H02296 Basan syndrome
    H02303 Alopecia-mental retardation syndrome
    H02417 Gingival fibromatosis with hypertrichosis
    H02474 Blepharocheilodontic syndrome
    H02691 Scalp-ear-nipple syndrome
    H02827 Aplasia cutis-enamel dysplasia syndrome
    H02901 GAPO syndrome
    H02903 CHAND syndrome
    H02928 Ocular pterygium-digital keloid dysplasia syndrome
    H02955 Cataract, alopecia, oral mucosal disorder, and psoriasis-like syndrome
    H03029 Ectodermal dysplasia/short stature syndrome
    H01428 Xeroderma pigmentosum
    H00671 Netherton syndrome
    H00712 KID/HID syndrome
    H00739 Ichthyosis with hypotrichosis
    H00740 Ichthyosis follicularis, alopecia, and photophobia syndrome
    H00741 Ichthyosis prematurity syndrome
    H00799 CEDNIK syndrome
    H02675 Ichthyotic keratoderma, spasticity, hypomyelination, and dysmorphic facial features
    H02781 Ichthyosis with erythrokeratoderma
    H02935 Ichthyosis, spastic quadriplegia, and impaired intellectual development
    H03081 Autosomal recessive keratoderma-ichthyosis-deafness syndrome
    H01934 Barber-Say syndrome
    H00818 Birt-Hogg-Dube syndrome
    H01986 Legius syndrome
    H02189 Neurofibromatosis-Noonan syndrome
    H01741 Autoinflammation lipodystrophy and dermatosis syndrome
    H00665 Mandibuloacral dysplasia
    H02236 Keppen-Lubinsky syndrome
    H00684 Pachyonychia congenita
    H00696 Haim-Munk syndrome
    H00785 Congenital hypotrichosis with juvenile macular dystrophy
    H00815 H syndrome
    H00883 Lipoid proteinosis
    H02486 HELIX syndrome
    H02713 Inflammatory poikiloderma with hair abnormalities and acral keratoses
    H02758 ACCES syndrome
    H03008 Congenital erythroderma with palmoplantar keratoderma, hypotrichosis, and hyper-IgE
    H03074 Oculoectodermal syndrome
    H03097 Shaheen syndrome
    H03109 Dyschromatosis, ichthyosis, deafness, and atopic disease
  LD28 Syndromes with connective tissue involvement as a major feature
    H00660 Congenital contractural arachnodactyly
    H00653 Marfan syndrome
    H00800 Loeys-Dietz syndrome
    H00659 Shprintzen-Goldberg syndrome
    H00661 MASS phenotype
    H01385 Rienhoff syndrome
    H02720 Meester-Loeys syndrome
    H00802 Ehlers-Danlos syndrome
    H01902 Brittle cornea syndrome
    H02239 Ehlers-Danlos syndrome, spondylodysplastic type
    H02240 Ehlers-Danlos syndrome periodontal type
    H02241 Ehlers-Danlos syndrome cardiac valvular type
    H02242 Ehlers-Danlos syndrome vascular type
    H02243 Ehlers-Danlos syndrome arthrochalasia type
    H02244 Ehlers-Danlos syndrome dermatosparaxis type
    H02245 Ehlers-Danlos syndrome kyphoscoliosis type
    H02246 Ehlers-Danlos syndrome musculocontractural type
    H02247 Ehlers-Danlos syndrome myopathic type
    H02724 Combined osteogenesis imperfecta and Ehlers-Danlos syndrome
    H00904 Cutis laxa with severe pulmonary, gastrointestinal, and urinary abnormalities
    H00906 Macrocephaly, alopecia, cutis laxa, and scoliosis
    H01859 Occipital horn syndrome
    H00919 Arterial tortuosity syndrome
    H02224 Grange syndrome
    H02502 Joint laxity, short stature, and myopia
    H02654 Boudin-Mortier syndrome
    H02703 VISS syndrome
    H02830 Arterial tortuosity-bone fragility syndrome
  LD29 Syndromes with obesity as a major feature
    H01915 Borjeson-Forssman-Lehmann syndrome
    H02195 MEHMO syndrome
    H02267 Wilson-Turner syndrome
  LD2A Malformative disorders of sex development
    H00607 46,XY gonadal dysgenesis
    H03084 Myoectodermal gonadal dysgenesis syndrome
    H00608 46,XY disorder of sex development due to testosterone secretion defect
    H02177 Androgen insensitivity syndrome
    H00442 Campomelic dysplasia
    H00598 46,XX testicular disorder of sex development
    H00609 Persistent Mullerian duct syndrome
    H02317 SERKAL syndrome
    H02318 Palmoplantar hyperkeratosis with squamous cell carcinoma of skin and sex reversal
    H03068 Testicular anomalies with or without congenital heart disease
  LD2B Syndromes with premature ageing appearance as a major feature
    H00076 Cockayne syndrome
    H00558 Geroderma osteodysplasticum
    H00601 Hutchinson-Gilford progeria syndrome
    H01733 Werner syndrome
    H01734 Rothmund-Thomson syndrome
    H01883 Nestor-Guillermo progeria syndrome
    H02323 Ruijs-Aalfs syndrome
    H02480 Fontaine progeroid syndrome
    H02570 Cerebro-oculo-facio-skeletal syndrome
    H02677 Progeroid laminopathy
    H02768 Garg-Mishra progeroid syndrome
    H02870 Premature aging syndrome, Penttinen type
    H02912 Achalasia-progeroid syndrome
    H02916 Fischer-Zirnsak progeroid syndrome
    H02917 Wiedemann-Rautenstrauch syndrome
    H03004 RECON progeroid syndrome
    H03090 Lessel-Kubisch syndrome
  LD2C Overgrowth syndromes
    H00713 Beckwith-Wiedemann syndrome
    H00718 Sotos syndrome
    H00980 Nevo syndrome
    H01215 Simpson-Golabi-Behmel syndrome
    H01308 Macrocephaly macrosomia facial dysmorphism syndrome
    H01412 Perlman syndrome
    H01751 Weaver syndrome
    H01806 Tenorio syndrome
    H01834 Marshall-Smith syndrome
    H01885 Megalencephaly-polymicrogyria-polydactyly-hydrocephalus syndrome
    H01909 Hypoinsulinemic hypoglycemia with hemihypertrophy
    H01912 Congenital lipomatous overgrowth, vascular malformations, and epidermal nevi
    H02119 Proteus syndrome
    H02153 Megalencephaly-capillary malformation syndrome
    H02294 Tatton-Brown-Rahman syndrome
    H02297 CLAPO syndrome
    H02298 Macrocephaly, dysmorphic facies, and psychomotor retardation
    H02347 Thauvin-Robinet-Faivre syndrome
    H02444 Luscan-Lumish syndrome
    H02477 Cohen-Gibson syndrome
    H02522 Imagawa-Matsumoto syndrome
    H02679 Miura-type epiphyseal chondrodysplasia
    H02755 Lui-Jee-Baron syndrome
    H02872 Kosaki overgrowth syndrome
    H02913 Rahman syndrome
  LD2D Phakomatoses or hamartoneoplastic syndromes
    H00666 Peutz-Jeghers syndrome
    H01437 Neurofibromatosis type 1
    H01438 Neurofibromatosis type 2
    H02945 Schwannomatosis
    H00915 Tuberous sclerosis complex
    H00895 Basal cell nevus syndrome
    H00559 von Hippel-Lindau syndrome
    H01222 Cowden syndrome
    H02576 Familial cutaneous telangiectasia and cancer syndrome
    H02628 Schimmelpenning-Feuerstein-Mims syndrome
    H02722 Nevus comedonicus
  LD2E Syndromes with structural anomalies due to inborn errors of metabolism
    H02744 Neurofacioskeletal syndrome with or without renal agenesis
    H02798 Muscular dystrophy, congenital hearing loss, and ovarian insufficiency syndrome
  LD2F Syndromes with multiple structural anomalies, without predominant body system involvement
    H00979 Sacral defect with anterior meningocele
    H02129 Prune belly syndrome
    H01195 VACTERL/VATER association
    H00261 Meckel syndrome
    H01738 Noonan syndrome
    H00610 Treacher Collins syndrome
    H01838 Mandibulofacial dysostosis with microcephaly
    H02126 Mandibulofacial dysostosis with alopecia
    H02211 Acrodysostosis
    H02673 Craniofacial microsomia
    H00433 Holt-Oram syndrome
    H00453 Branchio-oto-renal syndrome
    H00460 Hand-foot-genital syndrome
    H00463 Currarino syndrome
    H00500 Keutel syndrome
    H00502 Pallister-Hall syndrome
    H00504 Rubinstein-Taybi syndrome
    H00510 Feingold syndrome
    H00523 Noonan syndrome and related disorders
    H00555 Char syndrome
    H00556 CHARGE syndrome
    H00569 Aarskog-Scott syndrome
    H00570 Kabuki syndrome
    H00572 Roberts-SC phocomelia syndrome
    H00573 Townes-Brocks syndrome
    H00574 Coffin-Lowry syndrome
    H00583 Opitz-GBBB syndrome
    H00611 Popliteal pterygium syndrome (PPS)
    H00631 Cornelia de Lange syndrome
    H00634 Duane-radial ray syndrome
    H00637 Ulnar-mammary syndrome
    H00685 Bifid nose with or without anorectal and renal anomalies
    H00686 Manitoba oculotrichoanal syndrome
    H00709 Birk Barel mental retardation syndrome (BBMRS)
    H00711 Russell-Silver syndrome
    H00753 Urofacial syndrome
    H00756 Pitt-Hopkins syndrome
    H00797 Martsolf syndrome
    H00817 Branchiooculofacial syndrome
    H00868 Stapes ankylosis with broad thumb and toes
    H00886 Donnai-Barrow syndrome
    H00889 Lujan-Fryns syndrome
    H00894 FG syndrome
    H00907 Kleefstra syndrome
    H00908 Mowat-Wilson syndrome
    H00914 Warsaw breakage syndrome
    H00926 Growth retardation, developmental delay, coarse facies, and early death
    H00934 Caudal duplication anomaly
    H00936 Goldberg-Shprintzen megacolon syndrome
    H00943 TARP syndrome
    H00965 RAPADILINO syndrome
    H00972 Endocrine-cerebro-osteodysplasia syndrome
    H00987 Fetal akinesia deformation sequence
    H00997 CATSHL syndrome
    H01026 Renal coloboma syndrome
    H01030 Congenital arthrogryposis with anterior horn cell disease
    H01156 STAR syndrome
    H01220 Congenital cataracts, facial dysmorphism, and neuropathy
    H01265 Hydrolethalus syndrome
    H01289 Mulibrey nanism
    H01292 Nance-Horan syndrome
    H01370 SHORT syndrome
    H01393 Van Maldergem syndrome
    H01402 Nicolaides-Baraitser syndrome
    H01413 Adams-Oliver syndrome
    H01568 3C syndrome
    H01569 CHOPS syndrome
    H01573 Zimmermann-Laband syndrome
    H01745 Cardiofaciocutaneous syndrome
    H01747 Costello syndrome
    H01793 Young-Simpson syndrome
    H01794 Genitopatellar syndrome
    H01795 Blepharophimosis-mental retardation syndrome
    H01797 Webb-Dattani syndrome
    H01814 Stromme syndrome
    H01839 Burn-McKeown syndrome
    H01840 Moebius syndrome
    H01845 Catel-Manzke syndrome
    H01869 Megacystis microcolon intestinal hypoperistalsis syndrome
    H01878 Al-Raqad syndrome
    H01879 Wiedemann-Steiner syndrome
    H01887 3MC syndrome
    H01908 Carey-Fineman-Ziter syndrome
    H01917 CK syndrome
    H01923 Microcephaly, short stature, and impaired glucose metabolism
    H01927 Van der Woude syndrome
    H01930 Au-Kline syndrome
    H01932 Ablepharon-macrostomia syndrome
    H01984 Leopard syndrome
    H02023 Baraitser-Winter syndrome
    H02046 OFC syndrome
    H02072 Stickler syndrome
    H02074 Knobloch syndrome
    H02082 Floating-Harbor syndrome
    H02087 Vertebral, cardiac, renal, and limb defects syndrome
    H02102 Myhre syndrome
    H02180 McKusick-Kaufman syndrome
    H02190 CBL syndrome
    H02191 Noonan-like syndrome with loose anagen hair
    H02198 Pancreatic agenesis and congenital heart disease
    H02232 CAGSSS syndrome
    H02248 MEND syndrome
    H02249 Primrose syndrome
    H02253 Beaulieu-Boycott-Innes syndrome
    H02255 FDLAB syndrome
    H02260 Chondrodysplasia Chassaing-Lacombe type
    H02271 Cerebellofaciodental syndrome
    H02274 Cerebellar atrophy, visual impairment, and psychomotor retardation
    H02283 IVIC syndrome
    H02324 Sacral agenesis with vertebral anomalies
    H02327 KBG syndrome
    H02328 Sifrim-Hitz-Weiss syndrome
    H02334 Pierpont syndrome
    H02364 Heart and brain malformation syndrome
    H02368 Developmental delay with short stature, dysmorphic facial features, and sparse hair
    H02369 IMAGE-I syndrome
    H02370 FILS syndrome
    H02376 Global developmental delay, absent or hypoplastic corpus callosum, and dysmorphic facies
    H02381 Cleft palate, psychomotor retardation, and distinctive facial features
    H02382 Bainbridge-Ropers syndrome
    H02383 Midface hypoplasia, hearing impairment, elliptocytosis, and nephrocalcinosis
    H02391 Infantile-onset multisystem neurologic, endocrine, and pancreatic disease
    H02394 Cleft palate, cardiac defects, and mental retardation
    H02453 Congenital heart defects and ectodermal dysplasia
    H02454 Congenital heart defects, dysmorphic facial features, and intellectual developmental disorder
    H02455 Congenital heart defects, hamartomas of tongue, and polysyndactyly
    H02478 CATIFA syndrome
    H02479 Nivelon-Nivelon-Mabille syndrome
    H02481 Syndromic disorder with short stature
    H02482 ROSAH syndrome
    H02483 Basel-Vanagaite-Smirin-Yosef syndrome
    H02493 Al Kaissi syndrome
    H02496 Cerebellar, ocular, craniofacial, and genital syndrome
    H02500 Congenital interstitial lung disease with nephrotic syndrome and epidermolysis bullosa
    H02503 Richieri-Costa-Pereira syndrome
    H02506 Cardioacrofacial dysplasia
    H02508 Agenesis of corpus callosum, cardiac, ocular, and genital syndrome
    H02533 Kaufman oculocerebrofacial syndrome
    H02581 Juberg-Hayward syndrome
    H02595 Oculoskeletodental syndrome
    H02607 Short stature and microcephaly with genital anomalies
    H02619 Hypotonia, ataxia, developmental delay, and tooth enamel defect syndrome
    H02625 Primordial dwarfism-immunodeficiency-lipodystrophy syndrome
    H02641 Arthrogryposis, cleft palate, craniosynostosis, and impaired intellectual development
    H02650 Menke-Hennekam syndrome
    H02694 Alazami-Yuan syndrome
    H02725 Heart-hand syndrome
    H02876 Cantu syndrome
    H02884 RHYNS syndrome
    H02926 Elsahy-Waters syndrome
    H02927 DEEAH syndrome
    H02943 Branchial arch abnormalities, choanal atresia, athelia, hearing loss, and hypothyroidism syndrome
    H02953 Uruguay facio-cardio-musculo-skeletal syndrome
    H03039 Short stature-micrognathia syndrome
    H03092 CDAGS syndrome
    H03093 Abruzzo-Erickson syndrome
    H03094 Meacham syndrome
    H01824 CODAS syndrome
    H01850 Hartsfield syndrome
    H01857 Filippi syndrome
    H02343 EVEN-plus syndrome
    H02465 Weiss-Kruszka syndrome
    H02547 BRENS syndrome
    H02548 CIMDAG syndrome
    H02549 Cerebellar ataxia, brain abnormalities, and cardiac conduction defects
    H02578 Short stature, microcephaly, and endocrine dysfunction
    H02638 Zaki syndrome
    H02639 Atelis syndrome
    H02663 Braddock-Carey syndrome
    H02667 Takenouchi-Kosaki syndrome
    H02710 Yuksel-Vogel-Bauer syndrome
    H02733 Growth restriction, hypoplastic kidneys, alopecia, and distinctive facies
    H02747 Oculogastrointestinal neurodevelopmental syndrome
    H02748 Hepatorenocardiac degenerative fibrosis
    H02753 Vertebral anomalies and variable endocrine and T-cell dysfunction
    H02759 Suleiman-El-Hattab syndrome
    H02762 Osteo-oto-hepato-enteric syndrome
    H02763 Neurocardiofaciodigital syndrome
    H02764 Short stature, hearing loss, retinitis pigmentosa, and distinctive facies
    H02772 Neurooculocardiogenitourinary syndrome
    H02780 Liberfarb syndrome
    H02850 TIMES syndrome
    H02851 Muggenthaler-Chowdhury-Chioza syndrome
    H02860 Gillespie syndrome
    H02905 Santos syndrome
    H02910 Rod-cone dystrophy, sensorineural deafness, and Fanconi-type renal dysfunction
    H02950 Spondyloepiphyseal dysplasia, sensorineural hearing loss, impaired intellectual development, and Leber congenital amaurosis
    H02961 Guillouet-Gordon syndrome
    H02968 Curry-Jones syndrome
    H02969 Hardikar syndrome
    H02978 FICUS syndrome
    H02981 Neurooculorenal syndrome
    H02982 Congenital heart defects and skeletal malformations syndrome
    H02991 Alsahan-Harris syndrome
    H02996 Neurocardiorenal malformation syndrome
    H03002 Xerosis and growth failure with immune and pulmonary dysfunction syndrome
    H03003 Cataracts, hearing impairment, nephrotic syndrome, and enterocolitis
    H03015 Brain abnormalities, neurodegeneration, and dysosteosclerosis
    H03021 Craniofaciocardiohepatic syndrome
    H03034 Hypopigmentation, organomegaly, and delayed myelination and development
    H03042 Developmental delay, language impairment, and ocular abnormalities
    H03063 Coloboma, osteopetrosis, microphthalmia, macrocephaly, albinism, and deafness
    H03066 Craniofacial anomalies and anterior segment dysgenesis syndrome
    H03076 Ayme-Gripp syndrome
    H03079 Posterior amelia with pelvic and pulmonary hypoplasia syndrome
    H03101 Lung-brain developmental disorder
  LD2G Conjoined twins
  LD2H Syndromic genetic deafness
    H00687 Fraser syndrome
    H02356 PCWH syndrome
    H00779 Usher syndrome
    H00446 Craniofacial-deafness-hand syndrome
    H00581 Alport syndrome
    H00706 Bart-Pumphrey syndrome
    H00727 Athabascan brainstem dysgenesis syndrome
    H00803 Seizures-sensorineural deafness-ataxia-mental retardation-electrolyte imbalance (SESAME)
    H00823 ABCD syndrome
    H00946 Arts syndrome
    H01286 Microtia hearing impairment and cleft palate
    H01903 Brown-Vialetto-Van Laere syndrome
    H02095 Perrault syndrome
    H02135 Cone-rod dystrophy and hearing loss
    H02220 MEDNIK syndrome
    H02226 Cardiospondylocarpofacial syndrome
    H02286 Congenital deafness with inner ear agenesis, microtia, and microdontia
    H02287 Deafness, dystonia, and cerebral hypomyelination
    H02326 Keipert syndrome
    H02355 Deafness and myopia
    H02430 Ataxia, combined cerebellar and peripheral, with hearing loss and diabetes mellitus
    H02435 Deafness-infertility syndrome
    H02634 Deafness, cataract, impaired intellectual development, and polyneuropathy
    H02687 Congenital deafness and adult-onset progressive leukoencephalopathy
    H02797 Siddiqi syndrome
    H02813 Auroneurodental syndrome
    H02940 Autosomal dominant cerebellar ataxia, deafness, and narcolepsy
  LD2Y Other specified multiple developmental anomalies or syndromes
    H00417 Alstrom syndrome
    H00418 Bardet-Biedl syndrome
    H01623 MDPL syndrome
    H02488 Cardiac-urogenital syndrome
    H02523 Genitourinary and/or brain malformation syndrome
    H02630 Chitayat syndrome
    H02821 Sandestig-Stefanova syndrome
  LD2Z Multiple developmental anomalies or syndromes, unspecified
Chromosomal anomalies, excluding gene mutations
  LD40 Complete trisomies of the autosomes
    H01552 Down syndrome
    H01562 Patau syndrome
    H01564 Edwards syndrome
  LD41 Duplications of the autosomes
    H02604 Chromosome 1q21.1 duplication syndrome
    H01790 Emanuel syndrome
  LD42 Polyploidies
  LD43 Complete monosomies of the autosomes
  LD44 Deletions of the autosomes
    H01831 Ring chromosome 20 syndrome
    H01792 1p36 deletion syndrome
    H02471 Brain malformations with urinary tract defects
    H00561 Brachydactyly-mental retardation syndrome
    H02146 Glass syndrome
    H01773 4p deletion syndrome
    H01223 Mental retardation-stereotypic movements-epilepsy and/or cerebral malformations
    H00764 Chromosome 5p deletion syndrome
    H01439 Williams-Beuren syndrome
    H01800 Verheij syndrome
    H02103 DeSanto-Shinawi syndrome
    H02156 Lamb-Shaffer syndrome
    H01861 Chromosome 15q24 microdeletion syndrome
    H01877 Chromosome 15q13.3 microdeletion syndrome
    H02121 Koolen-De Vries syndrome
    H01791 Smith-Magenis syndrome
    H01004 Velocardiofacial syndrome
    H01524 DiGeorge syndrome
    H01525 22q11.2 deletion syndrome
    H01238 Phelan-McDermid syndrome
  LD45 Uniparental disomies
    H01801 Kagami-Ogata syndrome
  LD46 Imprinting errors
  LD47 Balanced rearrangements or structural rearrangements
  Sex chromosome anomalies
    LD50 Number anomalies of chromosome X
    LD51 Structural anomalies of chromosome X, excluding Turner syndrome
      H00552 Chromosome Xp21 deletion syndrome
      H00994 Familial skewed X-chromosome inactivation
    LD52 Number anomalies of chromosome Y
    LD53 Structural anomalies of chromosome Y
    LD54 Male with sex chromosome mosaicism
    LD55 Fragile X chromosome
      H00465 Fragile X syndrome
      H01731 Fragile X tremor/ataxia syndrome
    LD56 Chimaera 46, XX, 46, XY
    LD5Y Other specified sex chromosome anomalies
    LD5Z Sex chromosome anomalies, unspecified
  LD7Y Other specified chromosomal anomalies, excluding gene mutations
    H01288 Mosaic variegated aneuploidy syndrome
  LD7Z Chromosomal anomalies, excluding gene mutations, unspecified
LD90 Conditions with disorders of intellectual development as a relevant clinical feature
  H01732 Angelman syndrome
  H02976 Waisman syndrome
  H00478 Prader-Willi syndrome
  H00440 Rett syndrome
  H00597 Snyder-Robinson syndrome
  H00769 Hyperekplexia
  H00940 Cohen syndrome
  H01769 ZTTK syndrome
  H01913 Renpenning syndrome
  H01914 Christianson syndrome
  H01916 Stocco dos Santos X-linked mental retardation syndrome
  H01920 Partington syndrome
  H01922 Infantile hypotonia with psychomotor retardation and characteristic facies
  H01928 Smith-Kingsmore syndrome
  H02137 Laurence-Moon syndrome
  H02252 PEHO syndrome
  H02305 RERE-related neurodevelopmental syndrome
  H02325 Schaaf-Yang syndrome
  H02337 Skraban-Deardorff syndrome
  H02338 PEHO-like syndrome
  H02346 Intellectual developmental disorder with short stature
  H02353 Hyperekplexia and epilepsy
  H02363 Ververi-Brady syndrome
  H02365 Helsmoortel-van der Aa syndrome
  H02378 Hypotonia, ataxia, and delayed development syndrome
  H02397 Neurodevelopmental disorder with movement abnormalities or hypotonia
  H02437 Growth retardation, impaired intellectual development, hypotonia, and hepatopathy
  H02459 Syndromic neurodevelopmental disorder
  H02460 Neurodevelopmental disorder with dysmorphic facies and skeletal anomalies
  H02461 Neurodevelopmental disorder with microcephaly
  H02463 Syndromic intellectual developmental disorder
  H02470 Neurodevelopmental disorder with structural brain abnormalities
  H02510 Neurodevelopmental disorder with characteristic facial and ectodermal features and tetraparesis
  H02515 Li-Ghorbani-Weisz-Hubshman syndrome
  H02528 Hao-Fountain syndrome
  H02535 Neurodevelopmental disorder with dysmorphic facies
  H02560 White-Kernohan syndrome
  H02582 Mullegama-Klein-Martinez syndrome
  H02583 X-linked intellectual disability-hypotonic facies syndrome
  H02584 Ferguson-Bonni neurodevelopmental syndrome
  H02587 Luo-Schoch-Yamamoto syndrome
  H02611 Turnpenny-Fry syndrome
  H02612 Radio-Tartaglia syndrome
  H02613 Brunet-Wagner neurodevelopmental syndrome
  H02614 Snijders Blok-Campeau syndrome
  H02615 Parenti-Mignot neurodevelopmental syndrome
  H02616 Neurodevelopmental disorder with macrocephaly
  H02617 Bryant-Li-Bhoj neurodevelopmental syndrome
  H02618 Developmental delay with variable intellectual disability and dysmorphic facies
  H02622 Shukla-Vernon syndrome
  H02623 Kury-Isidor syndrome
  H02632 Houge-Janssens syndrome
  H02633 Beck-Fahrner syndrome
